cocaine biosynthesis (MetaCyc pathway; reactions matched in BKMS-react)

1. ecgonine methyl ester + NADP+ = ecgonone methyl ester + NADPH + H+
   enzyme: methylecgonone reductase (EC 1.1.1.334)
   note: natural substrates
   ids: MetaCyc RXN-13587; SABIO-RK 14239; BRENDA BR50090
2. Ecgonine methyl ester + Benzoyl-CoA <=> Cocaine + CoA
   enzyme: no enzyme assigned;  (EC 2.3.1)
   note: natural substrates
   ids: KEGG R08430; MetaCyc RXN-9201
3. 1-methylpyrrolinium + acetyl-CoA = 1-methylpyrrolidine-2-acetyl-CoA
   enzyme: no enzyme assigned
   note: natural substrates
   ids: MetaCyc RXN-9195
4. H+ + 1-methylpyrrolinium + acetonedicarboxylate = 4-(1-methyl-2-pyrrolidinyl)-3-oxobutanoate + CO2
   enzyme: no enzyme assigned
   note: natural substrates
   ids: MetaCyc RXN-9202
5. 1-methylpyrrolidine-2-acetyl-CoA + acetyl-CoA = 4-(1-methyl-2-pyrrolidinyl)-3-oxobutanoyl-CoA + coenzyme A
   enzyme: no enzyme assigned
   note: natural substrates
   ids: MetaCyc RXN-9196
6. 4-(1-methyl-2-pyrrolidinyl)-3-oxobutanoate + methylated methyl donor + H+ = 4-(1-methyl-2-pyrrolidinyl)-3-oxobutanoate methyl ester + demethylated methyl donor
   enzyme: no enzyme assigned
   note: natural substrates, generic
   ids: MetaCyc RXN-9203
7. 4-(1-methyl-2-pyrrolidinyl)-3-oxobutanoyl-CoA = coenzyme A + 4-(1-methyl-2-pyrrolidinyl)-3-oxobutanoate methyl ester
   enzyme: no enzyme assigned
   note: natural substrates
   ids: MetaCyc RXN-9197
8. 4-(1-methyl-2-pyrrolidinyl)-3-oxobutanoate methyl ester = 4-(1-methyl-5-hydroxy-2-pyrrolidinyl)-3-oxobutanoate methyl ester
   enzyme: no enzyme assigned
   note: natural substrates
   ids: MetaCyc RXN-9198
9. 4-(1-methyl-5-hydroxy-2-pyrrolidinyl)-3-oxobutanoate methyl ester = H+ + methyl ecgonone + H2O
   enzyme: no enzyme assigned
   note: this reaction goes through an iminium cation intermediate; natural substrates
   ids: MetaCyc RXN-9199
Gene names in square brackets are Swiss-Prot proteins with that EC number.